PGRN’s multifaceted roles in lysosomal function, autophagy, and metabolism impacting cardiovascular health
Progranulin’s Protective Mechanisms and Therapeutic Potential in Cardiovascular Disease. Gan Qiao, et al. Cells. 2025 Jun;14(11). PMC12153738, F4

PGRN’s multifaceted roles in lysosomal function, autophagy, and metabolism impacting cardiovascular health. The figure is divided into two panels illustrating distinct but related functions of Progranulin (PGRN). The Left panel depicts PGRN’s influence on lysosomal function and autophagy. PGRN regulates essential lysosomal enzymes, like cathepsins and glucocerebrosidase (GCase), and influences bis(mono-acyl-glycero)phosphate (BMP) levels, all critical for maintaining lysosomal integrity and function. PGRN deficiency is shown to lead to the accumulation of autophagosomes, indicated by increased levels of p62 and LC3-II, and causes alterations in lysosomal-associated membrane protein (LAMP) dynamics, reflecting impaired lysosomal degradation and autophagic flux. The E6-AP mediated ubiquitin–proteasome pathway is also illustrated, modulating C/EBPα levels, which affects inflammatory responses. The Right panel focuses on PGRN’s impact on metabolic and cardiovascular processes. PGRN is shown to interact with CD36, a receptor involved in fat taste perception, suggesting a role in regulating feeding behavior. It associates with apolipoprotein A-I (apoA-I), primarily within the context of HDL, influencing HDL metabolism. This association is described in the text as contributing to athero-protection by inhibiting the conversion of PGRN into pro-inflammatory granulins. While the figure connects this interaction to “atherosclerotic plaques”, the text clarifies that PGRN within plaques (expressed by SMCs, macrophages, and foam cells) exerts protective effects by suppressing inflammation, modulating cholesterol metabolism, and inhibiting plaque progression, rather than directly causing or stabilizing plaque structure. The PGRN-sirtuin1 signaling pathway is depicted regulating FoxO1 activity, which is crucial for cardiovascular metabolism, aging, insulin resistance, and oxidative stress. Furthermore, PGRN’s modulation of IL-6 production and the JAK-STAT pathway is shown to lead to SOCS3 expression and subsequent insulin resistance. The panel also indicates PGRN’s influence on mitochondrial function, affecting ATP production and ROS levels. This dual depiction highlights PGRN’s essential contributions to maintaining cellular homeostasis, regulating metabolic processes, and supporting cardiovascular health through diverse mechanisms

Possible Homo sapiens genes, matched automatically to the figure's text: TFEB, CD36, IL6, SOCS3
